Organism: Zymomonas mobilis subsp. mobilis (strain ATCC 31821 / ZM4 / CP4)

Member: Acyl carrier protein, gene acpP (ZMO1279), UniProt Q5NN07
  Location: Cytoplasm
  Function: Carrier of the growing fatty acid chain in fatty acid biosynthesis.
  Evidence for the pathway: by sequence model

Pathway: fatty acid biosynthesis (lipid metabolism) in Zymomonas mobilis subsp. mobilis (strain ATCC 31821 / ZM4 / CP4).
